Self-regulation of the cAnsignaling pathway of type III-A CRISPR–Cas system
Type III-A CRISPR-associated protein Csm6 degrades cyclic hexa-adenylate activator using both CARF and HEPN domains. Dalia Smalakyte, et al. Nucleic Acids Res. 2020 Sep 18;48(16):9204-9217. PMC7498309, F5

Model of self-regulation of the cAnsignaling pathway of type III-A CRISPR–Cas system. Recognition of the invasive transcript by the Csm complex triggers three catalytic activities: the Csm3-mediated cleavage of the invasive transcript, degradation of DNA template by the HD domain of Cas10, and synthesis of cA2–6 by the Palm domain of Cas10. The cA6 acts as a signaling molecule that binds to the CARF domain of the Csm6 ribonuclease and activates non-specific RNA degradation by the HEPN domain. CARF domain acts as ring nuclease that slowly converts cA6 into linear A6>p and finally into A3>p. Cleavage of the target RNA by Csm complex switches off cAnsynthesis by the Cas10 subunit. cA6 and A6>p remain bound to the CARF domain and activate the HEPN domain for degradation of cAns accumulated in the cell, thereby switching off signaling and restoring the pre-infection cell state.
